# Oxamniquine Drug Metabolism Action Pathway (PW145186)

Organism: Homo sapiens
Category: Drug Action

## Compounds and other labels in the diagram
Oxamniquine